Organism: Psychrobacter arcticus (strain DSM 17307 / VKM B-2377 / 273-4)

Sub-pathway: N-acetyl-alpha-D-glucosamine 1-phosphate from alpha-D-glucosamine 6-phosphate (route II)
Step 2 of 2: Bifunctional protein GlmU, gene glmU (Psyc_2073), UniProt Q4FPY8, EC 2.7.7.23, 2.3.1.157
  alpha-D-glucosamine 1-phosphate + acetyl-CoA = N-acetyl-alpha-D-glucosamine 1-phosphate + CoA + H(+) [RHEA:13725]
  N-acetyl-alpha-D-glucosamine 1-phosphate + UTP + H(+) = UDP-N-acetyl-alpha-D-glucosamine + diphosphate [RHEA:13509]
  Cofactors: Mg(2+)
  Location: Cytoplasm
  Evidence for the pathway: by sequence model

Sub-pathway: UDP-N-acetyl-alpha-D-glucosamine from N-acetyl-alpha-D-glucosamine 1-phosphate
Step 1 of 1: Bifunctional protein GlmU, gene glmU (Psyc_2073), UniProt Q4FPY8, EC 2.7.7.23, 2.3.1.157
  alpha-D-glucosamine 1-phosphate + acetyl-CoA = N-acetyl-alpha-D-glucosamine 1-phosphate + CoA + H(+) [RHEA:13725]
  N-acetyl-alpha-D-glucosamine 1-phosphate + UTP + H(+) = UDP-N-acetyl-alpha-D-glucosamine + diphosphate [RHEA:13509]
  Cofactors: Mg(2+)
  Location: Cytoplasm
  Function: Catalyzes the last two sequential reactions in the de novo biosynthetic pathway for UDP-N-acetylglucosamine (UDP-GlcNAc). The C-terminal domain catalyzes the transfer of acetyl group from acetyl coenzyme A to glucosamine-1-phosphate (GlcN-1-P) to produce N-acetylglucosamine-1-phosphate (GlcNAc-1-P), which is converted into UDP-GlcNAc by the transfer of uridine 5-monophosphate (from uridine 5-triphosphate), a reaction catalyzed by the N-terminal domain.
  Evidence for the pathway: by sequence model

Pathway: UDP-N-acetyl-alpha-D-glucosamine biosynthesis (nucleotide-sugar biosynthesis) in Psychrobacter arcticus (strain DSM 17307 / VKM B-2377 / 273-4).
